MNXR183395: fumitremorgin C,NADPH:oxygen oxidoreductase (12alpha,13alpha-dihydroxyfumitremorgin C-forming)

Reaction: fumitremorgin C + 2 H(+) + 2 O2 + 2 NADPH = 12alpha,13alpha-dihydroxyfumitremorgin C + 2 NADP(+) + 2 H2O
Mass and charge balanced.
Compounds:
- fumitremorgin C (MNXM1100354; chebi:72763), C22H25N3O3, charge 0, SMILES COC1=CC=C2C(=C1)NC1=C2C[C@H]2C(=O)N3CCC[C@H]3C(=O)N2[C@H]1C=C(C)C
- H(+) (MNXM1; mnx:PROTON), H, charge 1, SMILES [H+]
- O2 (MNXM735438; chebi:15379), O2, charge 0, SMILES O=O
- NADPH (MNXM738702; chebi:57783), C21H26N7O17P3, charge -4, SMILES NC(=O)C1=CN([C@@H]2O[C@H](COP(=O)([O-])OP(=O)([O-])OC[C@H]3O[C@@H](N4C=NC5=C4N=CN=C5N)[C@H](OP(=O)([O-])[O-])[C@@H]3O)[C@@H](O)[C@H]2O)C=CC1
- 12alpha,13alpha-dihydroxyfumitremorgin C (MNXM1100355; chebi:72764), C22H25N3O5, charge 0, SMILES COC1=CC=C2C(=C1)NC1=C2[C@H](O)[C@@]2(O)C(=O)N3CCC[C@H]3C(=O)N2[C@H]1C=C(C)C
- NADP(+) (MNXM5; chebi:58349), C21H25N7O17P3, charge -3, SMILES NC(=O)C1=CC=C[N+]([C@@H]2O[C@H](COP(=O)([O-])OP(=O)([O-])OC[C@H]3O[C@@H](N4C=NC5=C4N=CN=C5N)[C@H](OP(=O)([O-])[O-])[C@@H]3O)[C@@H](O)[C@H]2O)=C1
- H2O (WATER; mnx:WATER), H2O, charge 0, SMILES [H]O[H]
EC numbers: 1.14.13.177 (Transferred entry: 1.14.14.119)

The same reaction in each source database:
- ModelSEED rxn40219 (fumitremorgin C,NADPH:oxygen oxidoreductase (12alpha,13alpha-dihydroxyfumitremorgin C-forming)): 2 NADPH + 2 O2 + 2 H+ + Fumitremorgin C = 2 H2O + 2 NADP + 12alpha,13alpha-Dihydroxyfumitremorgin C
